MNXR152851: arabinose modified core oligosaccharide lipid A transport via vector (periplasm to extracellular)

Reaction: 4-amino-4-deoxy-L-arabinose modified core oligosaccharide lipid A (MNXM735043) [side 1] = 4-amino-4-deoxy-L-arabinose modified core oligosaccharide lipid A (MNXM735043) [side 2]
Mass and charge balanced. Transport between compartments.
Compounds:
- 4-amino-4-deoxy-L-arabinose modified core oligosaccharide lipid A (MNXM735043; metacycM:CPD0-2293), C167H293N3O92P4, charge -8, SMILES CCCCCCCCCCCCCC(=O)O[C@H](CCCCCCCCCCC)CC(=O)O[C@@H]1[C@@H](NC(=O)C[C@@H](CCCCCCCCCCC)OC(=O)CCCCCCCCCCC)[C@H](OC[C@H]2O[C@H](OP(=O)([O-])[O-])[C@H](NC(=O)C[C@H](O)CCCCCCCCCCC)[C@@H](OC(=O)C[C@H](O)CCCCCCCCCCC)[C@@H]2O)O[C@H](CO[C@]2(C(=O)[O-])C[C@@H](O[C@]3(C(=O)[O-])C[C@@H](O)[C@@H](O)[C@@H]([C@H](O)CO)O3)[C@@H](O[C@H]3O[C@H]([C@@H](O)CO)[C@@H](OP(=O)([O-])[O-])[C@H](O[C@@H]4O[C@H]([C@H](O)CO[C@H]5O[C@H]([C@@H](O)CO)[C@@H](O)[C@H](O)[C@@H]5O)[C@@H](OP(=O)([O-])[O-])[C@H](O[C@H]5O[C@H](CO[C@H]6O[C@H](CO)[C@H](O)[C@H](O)[C@H]6O)[C@@H](O)[C@H](O[C@H]6O[C@H](CO)[C@@H](O)[C@H](O)[C@H]6O[C@H]6O[C@H](CO[C@H]7OC([C@@H](O)CO)[C@@H](O)[C@H](O)[C@@H]7O)[C@@H](O)[C@H](O)[C@H]6O)[C@H]5O)[C@@H]4O)[C@@H]3O)[C@@H]([C@H](O)CO)O2)[C@H]1OP(=O)([O-])O[C@H]1OC[C@H]([NH3+])[C@H](O)[C@H]1O

The same reaction in each source database:
- ModelSEED rxn08056 (arabinose modified core oligosaccharide lipid A transport via vector (periplasm to extracellular); ACOLIPAtex; arabinose modified core oligosaccharide lipid A transport via vector): 4-Amino-4-deoxy-L-arabinose modified core oligosaccharide lipid A [outside] = 4-Amino-4-deoxy-L-arabinose modified core oligosaccharide lipid A [inside]
